SynGO synapse annotation of Grid1
Organism: Mus musculus
Type: Gene Ontology causal activity model
Rationale: Glutamate delta-1 (GluD1) is an iGluRs that regulates spine development in the cortex and hippocampus. Fig. 1: "GluD1 KO mice exhibit impaired spine development and higher excitatory neurotransmission in the medial prefrontal cortex." No reduction in spine density between P14-P30 was observed in GluD1 KO pyramidal neurons (prelimbic cortex, layer II-III). Whole-cell recordings found a higher frequency of mEPSCs in GluD1 KO pyramidal neurons from prelimbic cortex, "consistent with the higher number of mushroom-like spines." No difference in the amplitude or decay of mEPSCs was observed, suggesting that while there are more mature synapses in GluD1 KO, they are not dissimilar in AMPA receptor function. Fig. 2: "Inhibition of GluN2B-containing receptors reverses the downreguated p-cofilin-p-LIMK1 signaling and higher spine density in GluD1 KO mice." Western blot analysis of synaptoneurosomes purified from WT and GluD1 KO mPFC showed abnormality in LIMK1-cofilin signaling in GluD1 KO samples (lower p-cofilin, p-LIMK). The ratio of GluN2A to GluN2B expression was significantly lower in GluD1 KO mice. Systemic administration of high-affinity GluN2B-selective inhibitor Ro-25-6981 was sufficient to normalize signaling and spine density in KO mice. Fig. 3: "The abnormalities in spine development and signaling are conserved between the hippocampus and mPFC in the GluD1 KO mice." Spine density in apical dendrites of CA1 hippocampal neurons remained unchanged from P14-P60 in GluD1 KO mice (compared to the significant reduction seen in WT mice). LIMK-cofilin signaling was also impaired as was the the ratio of expression of GluN2A/GluN2B. remained unchanged from P14 up to P60 Loss of GluD1 resulted in elevated Fig. 4: "Higher synaptic punctas in the mPFC and CA1 hippocampal area of GluD1 KO mice." The number of co-localized PSD95-synaptophysin puncta was elevated in both regions at P14 and P30 in GluD1 KO mice compared to WT.. Experimental description: From "Materials and methods" GluD1 KO mice were generously provided by Dr. Jian Zuo, St. Jude's Children's Hospital (Gao et al., 2007). GluD1 KO mice were generated and genotyped as previously described (Yadav et al., 2012)...

Annotated activities:
1. activity of Grid1 [cell fractionation, confocal microscopy, electrophysiology assay, immunodetection assay, knockout, patch-clamp recording, pharmacological assay, qualitative western immunoblotting: PMID 25721396]
   part of: regulation of postsynapse organization (occurs in glutamatergic synapse (part of cerebral cortex)) [PMID 25721396]
2. activity of Grid1 [cell fractionation, confocal microscopy, electrophysiology assay, immunodetection assay, knockout, patch-clamp recording, pharmacological assay, qualitative western immunoblotting: PMID 25721396]
   part of: regulation of postsynapse organization (occurs in glutamatergic synapse (part of hippocampal formation)) [PMID 25721396]

Gene products: Grid1